Glycerol-3-phosphate dehydrogenase [NAD+] 2, mitochondrial (GPD2, YOL059W, UniProt P41911)

Organism: Saccharomyces cerevisiae S288C
EC: 1.1.1.8
Location: Cytoplasm. Mitochondrion
General function: Involved in oxidoreductase activity
Specific function: Catalyzes the production of glycerol under anaerobic growth conditions. Glycerol production serves as a redox sink by consuming the excess cytosolic NADH during anaerobic metabolism

Pathways:
Choline metabolism (PW002494); Glycerophospholipid metabolism (PW002493); Glycerophospholipid metabolism (ec00564)

Metabolites:
Glycerol 3-phosphate; NAD; NADH; Dihydroxyacetone phosphate; NAD(+); hydron; Glycerone phosphate

Gene Ontology:
Component: cell part; intracellular part; macromolecular complex; cytoplasm; protein complex; glycerol-3-phosphate dehydrogenase complex
Function: oxidoreductase activity, acting on the CH-OH group of donors, NAD or NADP as acceptor; binding; protein binding; NAD or NADH binding; coenzyme binding; nucleotide binding; identical protein binding; oxidoreductase activity; protein homodimerization activity; glycerol-3-phosphate dehydrogenase [NAD+] activity; cofactor binding; oxidoreductase activity, acting on CH-OH group of donors; catalytic activity
Process: primary metabolic process; carbohydrate metabolic process; oxidation reduction; small molecule metabolic process; glycerol-3-phosphate catabolic process; alcohol metabolic process; glycerol-3-phosphate metabolic process; polyol metabolic process; alditol metabolic process; metabolic process; glycerol metabolic process

References:
PMID 7476212, PMID 8789261, PMID 9169874, PMID 17322287, PMID 8979347, PMID 9171333, PMID 11875433, PMID 14562095, PMID 14562106, PMID 14576278, PMID 15210723, PMID 17330950, PMID 17287358, PMID 17563356, PMID 18407956